Target: CCL11
Organism: Homo sapiens
Identifier: P51671
Protein name: Eotaxin

Regulation collected from pathway and interaction resources:
- STAT6 (Signal transducer and activator of transcription 6) activates CCL11 [HINT, Wang; PMID 21801248, 22573806]
- Signalling regulators without a cited paper, each activates CCL11: IL13, IL9, PPARA, TGFB1, TNF, TPSAB1 [Wang]
- NFKB1 complex induces transcription of CCL11 [CytReg, DoRothEA-A, ExTRI, HTRI, TRRUST; PMID 10586089, 11076795, 14660485, 15531761, 15972682, 16428072, 16604092, 18714023, 20214667, 22254182, 9299399]
- NFKB1+NFKB2 complex induces transcription of CCL11 [CytReg, DoRothEA-A, ExTRI, HTRI, TRRUST; PMID 10586089, 11076795, 14660485, 15531761, 15972682, 16428072, 16604092, 18714023, 20214667, 22254182, 9299399]
- NFKB1+REL complex induces transcription of CCL11 [CytReg, DoRothEA-A, ExTRI, HTRI, TRRUST; PMID 10586089, 11076795, 14660485, 15531761, 15972682, 16428072, 16604092, 18714023, 20214667, 22254182, 9299399]
- NFKB1+RELA complex induces transcription of CCL11 [CytReg, DoRothEA-A, ExTRI, HTRI, TRRUST; PMID 10586089, 11076795, 14660485, 15531761, 15972682, 16428072, 16604092, 18714023, 20214667, 22254182, 9299399]
- NFKB1+RELB complex induces transcription of CCL11 [CytReg, DoRothEA-A, ExTRI, HTRI, TRRUST; PMID 10586089, 11076795, 14660485, 15531761, 15972682, 16428072, 16604092, 18714023, 20214667, 22254182, 9299399]
- NFKB2 complex induces transcription of CCL11 [CytReg, DoRothEA-A, ExTRI, HTRI, TRRUST; PMID 10586089, 11076795, 14660485, 15531761, 15972682, 16428072, 16604092, 18714023, 20214667, 22254182, 9299399]
- NFKB2+REL complex induces transcription of CCL11 [CytReg, DoRothEA-A, ExTRI, HTRI, TRRUST; PMID 10586089, 11076795, 14660485, 15531761, 15972682, 16428072, 16604092, 18714023, 20214667, 22254182, 9299399]
- NFKB2+RELA complex induces transcription of CCL11 [CytReg, DoRothEA-A, ExTRI, HTRI, TRRUST; PMID 10586089, 11076795, 14660485, 15531761, 15972682, 16428072, 16604092, 18714023, 20214667, 22254182, 9299399]
- NFKB2+RELB complex induces transcription of CCL11 [CytReg, DoRothEA-A, ExTRI, HTRI, TRRUST; PMID 10586089, 11076795, 14660485, 15531761, 15972682, 16428072, 16604092, 18714023, 20214667, 22254182, 9299399]
- REL complex induces transcription of CCL11 [CytReg, DoRothEA-A, ExTRI, HTRI, TRRUST; PMID 10586089, 11076795, 14660485, 15531761, 15972682, 16428072, 16604092, 18714023, 20214667, 22254182, 9299399]
- RELA complex induces transcription of CCL11 [CytReg, DoRothEA-A, ExTRI, HTRI, TRRUST; PMID 10586089, 11076795, 14660485, 15531761, 15972682, 16428072, 16604092, 18714023, 20214667, 22254182, 9299399]
- RELA+RELB complex induces transcription of CCL11 [CytReg, DoRothEA-A, ExTRI, HTRI, TRRUST; PMID 10586089, 11076795, 14660485, 15531761, 15972682, 16428072, 16604092, 18714023, 20214667, 22254182, 9299399]
- RELB complex induces transcription of CCL11 [CytReg, DoRothEA-A, ExTRI, HTRI, TRRUST; PMID 10586089, 11076795, 14660485, 15531761, 15972682, 16428072, 16604092, 18714023, 20214667, 22254182, 9299399]
- REL+RELA complex induces transcription of CCL11 [CytReg, DoRothEA-A, ExTRI, HTRI, TRRUST; PMID 10586089, 11076795, 14660485, 15531761, 15972682, 16428072, 16604092, 18714023, 20214667, 22254182, 9299399]
- REL+RELB complex induces transcription of CCL11 [CytReg, DoRothEA-A, ExTRI, HTRI, TRRUST; PMID 10586089, 11076795, 14660485, 15531761, 15972682, 16428072, 16604092, 18714023, 20214667, 22254182, 9299399]
- STAT6 (Signal transducer and activator of transcription 6) activates (majority of sources) or inhibits CCL11 [CytReg, ExTRI, GEREDB, TRRUST, DoRothEA confidence D; PMID 10586089, 11254707, 11415942, 14660485, 15166478, 15972682, 17541284, 19265112, 20169197, 21801248, 22254182]
- RELA (Transcription factor p65) induces transcription of CCL11 [CytReg, DoRothEA-A, ExTRI, HTRI, HTRIdb, TRRUST, DoRothEA confidence A; PMID 10586089, 11076795, 14660485, 15531761, 15972682, 16428072, 16604092, 18714023, 22254182]
- NFKB1 (Nuclear factor NF-kappa-B p105 subunit) induces transcription of CCL11 [CytReg, DoRothEA-A, HTRI, HTRIdb, KEGG, RegNetwork, TRED, TRRUST, DoRothEA confidence A; PMID 10586089, 11076795, 14660485, 15972682, 16604092]
- STAT3 (Signal transducer and activator of transcription 3) induces transcription of CCL11 [CytReg, ExTRI, NTNU.Curated, TRRUST, DoRothEA confidence D; PMID 15753898, 19265112, 20169197]
- BCL6 (B-cell lymphoma 6 protein) induces transcription of CCL11 [CytReg; PMID 21801248]
- ESR1 (Estrogen receptor) induces transcription of CCL11 [HTRI, HTRIdb, DoRothEA confidence D; PMID 20034404]
- NR3C1 (Glucocorticoid receptor) induces transcription of CCL11 [CytReg, ExTRI, NTNU.Curated; PMID 15531761]
- PPARG (Peroxisome proliferator-activated receptor gamma) induces transcription of CCL11 [CytReg, ExTRI, NTNU.Curated; PMID 15531761]
- Binding partners, no direction known: FOS [KEGG]; TPI1 [HPRD, SPIKE; PMID 16169070]

Intercellular roles and location: ecm, extracellular, intracellular, ligand, secreted